SNAPC5 (Homo sapiens): relations recorded in Comparative Toxicogenomics Database
Pathway Commons computed the links between genes from records about chemicals. Many just mean that two genes share a chemical or a treatment in the cited papers.

SNAPC5 has its expression controlled by INS [PMID 28628672].
SNAPC5 is affected by 3-isobutyl-1-methyl-7H-xanthine [PMID 28628672]; 4,4'-sulfonyldiphenol [PMID 28628672]; Arsenic Trioxide [PMID 20458559]; Resveratrol [PMID 23557933]; aristolochic acid A [PMID 33212167]; butanal [PMID 26079696]; cadmium dichloride [PMID 26472689]; copper(II) sulfate [PMID 19549813]; dexamethasone [PMID 28628672]; indometacin [PMID 28628672]; ozone [PMID 35430440]; pentanal [PMID 26079696]; silicon dioxide [PMID 34973136]; sodium arsenite [PMID 17879257]; sunitinib [PMID 31533062]; taurine [PMID 16579726]; trichostatin A [PMID 28542535]; valproic acid [PMID 23179753].